Organism: Arabidopsis thaliana
Source: PlantGSEA

Genes (42):
AACT1 AFO AT1G05700 AT1G29270 AT1G58420 AT1G73600 AT1G78460 AT2G15960 AT2G22880 AT2G28085 AT2G30020 AT2G35290 AT2G43730 AT3G09870 AT3G45160 AT4G21870 AT4G29780 AT4G34950 AT5G14650 AT5G22460 CML23 CML38 CRK30 CYP71B22 E13L3
EPF2 ERF104 FT GIS HSPRO2 KCS19 LBD39 NRAMP6 PDF1 PP2AA2 rps8 SPCH TCH2 TCH4 TSF XTH31 XTH32

Up-regulated by LBD37OX -N vs. WT -N (Dataset 1 PubmedID:19933203)

Gene list: RUBIN_LBD37OX-N/WT-N_UP
Nitrogen (N) and nitrate (NO3每) per se regulate many aspects of plant metabolism, growth, and development. N/NO3每 also suppresses parts of secondary metabolism, including anthocyanin synthesis. Molecular components for this repression are unknown. We report that three N/NO3每-induced members of the LatERAL ORGAN BOUNDARY DOMAIN (LBD) gene family of transcription factors (LBD37, LBD38, and LBD39) act as negative regulators of anthocyanin biosynthesis in Arabidopsis thaliana. Overexpression of each of the three genes in the absence of N/NO3每 strongly suppresses the key regulators of anthocyanin synthesis PAP1 and PAP2, genes in the anthocyanin-specific part of flavonoid synthesis, as well as cyanidin- but not quercetin- or kaempferol-glycoside production. Conversely, lbd37, lbd38, or lbd39 mutants accumulate anthocyanins when grown in N/NO3每-sufficient conditions and show constitutive expression of anthocyanin biosynthetic genes. The LBD genes also repress many other known N-responsive genes, including key genes required for NO3每 uptake and assimilation, resulting in altered NO3每 content, nitrate reductase activity/activation, protein, amino acid, and starch levels, and N-related growth phenotypes. The results identify LBD37 and its two close homologs as novel repressors of anthocyanin biosynthesis and N availability signals in general. They also show that, besides being developmental regulators, LBD genes fulfill roles in metabolic regulation
Authors: Liming Lai and Xijin Ge
Collection: Literature
